Reaction: hypochlorous acid (MNXM733724) [side 1] = hypochlorous acid (MNXM733724) [side 2]
Mass and charge balanced. Transport between compartments.
Compounds:
- hypochlorous acid (MNXM733724; chebi:24757), HClO, charge 0, SMILES [H]OCl

The same reaction in each source database:
- BiGG: Hypochlorous acid [model boundary] = Hypochlorous acid [extracellular]
- ModelSEED: Hypochlorous acid [inside] = Hypochlorous acid [outside]

Names: Hypochlorous acid exchange; TrnRxn_cpd20945

Source identifiers: BiGG EX_CE4633_e, ModelSEED rxn39138
MetaNetX MNXR142868
